DIP2A: innate immunity interactions
Curated in InnateDB. Organism: Homo sapiens.

- AES interacts with DIP2A (physical association). two hybrid, PMID 25416956